MNXR159477: Conversion of pro-durg lovastatin to active hydroxyacid form in hepatocytes

Reaction: 7-[2,6-dimethyl-8-(2-methyl-1-oxobutoxy)-1,2,6,7,8,8a-hexahydronaphthalen-1-yl]-3,5-dihydroxyheptanoic acid = lovastatin + H2O
Mass and charge balanced.
Compounds:
- 7-[2,6-dimethyl-8-(2-methyl-1-oxobutoxy)-1,2,6,7,8,8a-hexahydronaphthalen-1-yl]-3,5-dihydroxyheptanoic acid (MNXM489298; chebi:94971), C24H38O6, charge 0, SMILES CCC(C)C(=O)OC1CC(C)C=C2C=CC(C)C(CCC(O)CC(O)CC(=O)O)C21
- lovastatin (MNXM60387; chebi:40303), C24H36O5, charge 0, SMILES CC[C@H](C)C(=O)O[C@H]1C[C@@H](C)C=C2C=C[C@H](C)[C@H](CC[C@@H]3C[C@@H](O)CC(=O)O3)[C@H]21
- H2O (WATER; mnx:WATER), H2O, charge 0, SMILES [H]O[H]

The same reaction in each source database:
- BiGG LVSTACIDhep (Conversion of pro-durg lovastatin to active hydroxyacid form in hepatocytes): H+ + Lovastatin-hydroxyacid form = H2O H2O + Lovastatin lactone form
